DTMP biosynthesis via salvage pathway in Burkholderia pseudomallei (strain 1106a)

Class: Pyrimidine metabolism

Sub-pathway: dTMP from thymine
Step 1 of 2: Thymidine phosphorylase, gene deoA (BURPS1106A_A2662), UniProt A3P8N2, EC 2.4.2.4
  thymidine + phosphate = 2-deoxy-alpha-D-ribose 1-phosphate + thymine [RHEA:16037]
  Function: The enzymes which catalyze the reversible phosphorolysis of pyrimidine nucleosides are involved in the degradation of these compounds and in their utilization as carbon and energy sources, or in the rescue of pyrimidine bases for nucleotide synthesis.
  Evidence for the pathway: by sequence model
